MNXR206027: reaction in the MetaNetX namespace

Reaction: L-lysine + 2 L-glutamate = Lysyl-Glutamyl-Glutamate + 2 H2O
Not balanced or not checked.
Compounds:
- L-lysine (MNXM1364268; chebi:32551), C6H15N2O2, charge 1, SMILES [NH3+]CCCC[C@H]([NH3+])C(=O)[O-]
- L-glutamate (MNXM741173; chebi:29985), C5H8NO4, charge -1, SMILES [NH3+][C@@H](CCC(=O)[O-])C(=O)[O-]
- Lysyl-Glutamyl-Glutamate (MNXM1560670; vmhM:lysgluglu), C27H45N7O12, charge -2, SMILES NCCCCC(N)C(O)=NC(CCC(=O)[O-])C(=O)OC(=O)CCC(N)C(=O)OC(=O)C(CCC(=O)[O-])N=C(O)C(N)CCCCN
- H2O (WATER; mnx:WATER), H2O, charge 0, SMILES [H]O[H]

The same reaction in each source database:
- VMH LYSGLUGLUr: 2 Water + Lysyl-Glutamyl-Glutamate => 2 L-glutamate + L-lysine
